The metabolic pathway of baicalin-related targets relate to verified biomarkers and fever-related molecules
An integrated strategy by using target tissue metabolomics biomarkers as pharmacodynamic surrogate indices to screen antipyretic components of Qingkaikling injection. Zhixin Zhang, et al. Sci Rep. 2017;7:6310. PMC5524955, Figure 7

The metabolic pathway of baicalin-related targets relate to verified biomarkers and fever-related molecules. (a) The metabolic pathway of baicalin-related target CASP3 relate to fever-related molecule PGF2α (Yellow indicates CASP3, green indicates IMP and N6-(1,2-dicarboxyethyl)-AMP and red indicates PGF2α); (b) Metabolic pathway of baicalin-related target CASP3 relate to fever-related molecule NO (Yellow indicates CASP3, green indicates IMP and N6-(1,2-dicarboxyethyl)-AMP and blue indicates fever-related molecule NO); (c) The metabolic pathway of baicalin-related target HIF-1α relate to fever-related small molecule cAMP (Yellow indicates HIF-1α, green indicates N6-(1,2-dicarboxyethyl)-AMP and azure indicates cAMP); (d) Metabolic pathway of baicalin-related target HIF-1α to fever-related molecule PGE2, PGF2α (Yellow indicates HIF-1α, green indicates IMP and N6-(1,2-dicarboxyethyl)-AMP and red indicates PGE2, PGF2α).
